MNXR135613: geranyl-diphosphate diphosphate-lyase [(3R)-linalool-forming]

Reaction: (2E)-geranyl diphosphate (MNXM100) + H2O (WATER) = diphosphate (MNXM11) + linalool (MNXM1483)
Mass and charge balanced.
Compounds:
- (2E)-geranyl diphosphate (MNXM100; chebi:58057), C10H17O7P2, charge -3, SMILES CC(C)=CCC/C(C)=C/COP(=O)([O-])OP(=O)([O-])[O-]
- H2O (WATER; mnx:WATER), H2O, charge 0, SMILES [H]O[H]
- diphosphate (MNXM11; chebi:33019), HO7P2, charge -3, SMILES [H]OP(=O)([O-])OP(=O)([O-])[O-]
- linalool (MNXM1483; chebi:17580), C10H18O, charge 0, SMILES C=CC(C)(O)CCC=C(C)C
EC numbers: 4.2.3; 4.2.3.26 (R-linalool synthase)

The same reaction in each source database:
- Rhea 68708: (2E)-geranyl diphosphate + H2O = linalool + diphosphate
- SABIO-RK 15977: H2O + Geranyl diphosphate = Diphosphate + 3,7-Dimethylocta-1,6-dien-3-ol
- ModelSEED rxn07448 (geranyl-diphosphate diphosphate-lyase [(3R)-linalool-forming]; (-)-3R-linalool synthase; (3R)-linalool synthase; R-linalool synthase; R07632): H2O + Geranyldiphosphate = PPi + H+ + Linalool
